gamma-glutamyl-gamma-butyraldehyde (cpd11341) in ModelSEED biochemistry

formula C9H16N2O4, charge 0, mass 216.0; SMILES [NH3+][C@@H](CCC(=O)NCCCC=O)C(=O)[O-]; InChIKey JZNLEPLZUABCSQ-ZETCQYMHSA-N

Synonyms: (2S)-2-ammonio-5-oxo-5-[(4-oxobutyl)amino]pentanoate; (2S)-2-azaniumyl-5-oxo-5-[(4-oxobutyl)amino]pentanoate; 4-(gamma-L-glutamylamino)butanal; 4-(gamma-glutamylamino)butanal; gamma-Glutamyl-gamma-aminobutyraldehyde; gamma-glutamyl-gamma-aminobutyraldehyde; gammaglutamyl-gamma-aminobutyraldehyde

KEGG C15700; MetaCyc GAMMA-GLUTAMYL-GAMMA-AMINOBUTYRALDEH; ChEBI 61508; BiGG ggbutal

Formed in:
- H2O + O2 + gamma-L-Glutamylputrescine => NH3 + H2O2 + gamma-glutamyl-gamma-butyraldehyde (rxn05124, EC 1.4.3.-, 1.4.3.M3)
- H2O + O2 + gamma-glutamyl-putrescine <=> NH3 + H2O2 + gamma-glutamyl-gamma-butyraldehyde (rxn08603)
Consumed in:
- H2O + NAD + gamma-glutamyl-gamma-butyraldehyde => NADH + 2 H+ + gamma-Glutamyl-GABA (rxn05126, EC 1.2.1.-)
- H2O + NADP + gamma-glutamyl-gamma-butyraldehyde => NADPH + 2 H+ + gamma-Glutamyl-GABA (rxn05127, EC 1.2.1.-)
- H2O + gamma-glutamyl-gamma-butyraldehyde + NAD-P-OR-NOP <=> 2 H+ + gamma-Glutamyl-GABA + NADH-P-OR-NOP (rxn26069, EC 1.2.1.-)